L-phenylalanine degradation in Burkholderia mallei (strain NCTC 10247)

Class: Amino-acid degradation

Sub-pathway: acetoacetate and fumarate from L-phenylalanine
Step 4 of 6: Homogentisate 1,2-dioxygenase, gene hmgA (BMA10247_1921), UniProt A3MMH2, EC 1.13.11.5
  homogentisate + O2 = 4-maleylacetoacetate + H(+) [RHEA:15449]
  Cofactors: Fe cation
  Evidence for the pathway: by sequence model
